MNXR119892: 1-acylglycerophosphocholine O-acyltransferase

Reaction: a [glycerolipid]-densipolate (MNXM147944) + CoA (MNXM727276) = densipoloyl-CoA (MNXM148210) + a glycerolipid (MNXM55310)
Not balanced or not checked.
Compounds:
- a [glycerolipid]-densipolate (MNXM147944; metacycM:CPD-17397), C18H31O2*, charge 0, SMILES [*]C(=O)CCCCCCC/C=C\C[C@H](O)CC/C=C\CC
- CoA (MNXM727276; chebi:57287), C21H32N7O16P3S, charge -4, SMILES CC(C)(COP(=O)([O-])OP(=O)([O-])OC[C@H]1O[C@@H](N2C=NC3=C2N=CN=C3N)[C@H](O)[C@@H]1OP(=O)([O-])[O-])[C@@H](O)C(=O)NCCC(=O)NCCS
- densipoloyl-CoA (MNXM148210; metacycM:CPD-15365), C39H62N7O18P3S, charge -4, SMILES CC/C=C\CC[C@@H](O)C/C=C\CCCCCCCC(=O)SCCNC(=O)CCNC(=O)[C@H](O)C(C)(C)COP(=O)([O-])OP(=O)([O-])OC[C@H]1O[C@@H](N2C=NC3=C2N=CN=C3N)[C@H](O)[C@@H]1OP(=O)([O-])[O-]
- a glycerolipid (MNXM55310; metacycM:Glycerolipids), H4*, charge 0, SMILES [H][*]([H])([H])[H]
EC numbers: 2.3.1.23 (1-acylglycerophosphocholine O-acyltransferase)

The same reaction in each source database:
- MetaCyc RXN-16150: densipoloyl-CoA + a glycerolipid <=> a [glycerolipid]-densipolate + coenzyme A
